Type: protein
Organism: Homo sapiens

Targets:
[this protein] down-regulates EP300 by binding; target in CBP/p300. PMID 10575014
[this protein] down-regulates SMAD1 by binding. PMID 12419246
[this protein] down-regulates the activity of SMAD2 by binding. PMID 12793438, PMID 10575014
[this protein] down-regulates the activity of SMAD2/SMAD4 (complex) by binding. PMID 12793438
[this protein] down-regulates the activity of SMAD3 by binding. PMID 10575014, PMID 12793438
[this protein] down-regulates the activity of SMAD3/SMAD4 (complex) by binding. PMID 12793438
[this protein] down-regulates the activity of SMAD4 by binding. PMID 12793438
[this protein] down-regulates SMAD5 by binding. PMID 12419246

Regulator: SKI
Identifier: P12755
Protein name: Ski oncogene